Automatic matches of the figure's words to Mus musculus gene names (unchecked): oh, Och, rh, Hc

Caption: Synthetic pathway for preparation of TMC using direct trimethylation approach according to (1) Sieval et al. [], NMP = N-methyl-2-pyrrolidinone and (2) de Britto and Assis [], DMS = dimethyl sulfate.
Paper: Chitosan and Its Derivatives for Application in Mucoadhesive Drug Delivery Systems. Twana Mohammed M. Ways, et al. Polymers (Basel). 2018 Mar;10(3):267. PMC6414903, F5
Pathway figure: Synthetic pathway for preparation of TMC using direct trimethylation approach according to (1) Sieval et al
